hsa-miR-452-3p
Homo sapiens, miRTarBase

Content: experimentally tested microRNA to target interactions; genes are those of the organism named

Weak evidence from HITS-CLIP, PMID 19536157 (19):
- CMTM4 (CKLF like MARVEL transmembrane domain containing 4)
- PRPF38A (pre-mRNA processing factor 38A)
- SEC24B (SEC24 homolog B, COPII component)
- NLRC5 (NLR family CARD domain containing 5)
- PRKX (protein kinase cAMP-dependent X-linked catalytic subunit)
- PPP1CB (protein phosphatase 1 catalytic subunit beta)
- ZNF449 (zinc finger protein 449)
- ATP2B4 (ATPase plasma membrane Ca2+ transporting 4)
- PARL (presenilin associated rhomboid like)
- GALR1 (galanin receptor 1)
- FEM1A (fem-1 homolog A)
- RANGAP1 (Ran GTPase activating protein 1)
- TXNL1 (thioredoxin like 1)
- HSBP1 (heat shock factor binding protein 1)
- VTI1A (vesicle transport through interaction with t-SNAREs 1A)
- SCAND3 (SCAN domain containing 3)
- RRP36 (ribosomal RNA processing 36)
- ZNF470 (zinc finger protein 470)
- STMN4 (stathmin 4)

Weak evidence from HITS-CLIP, PMID 23313552 (3):
KDELR1, NUDT16, PARP15

Weak evidence from HITS-CLIP, PMID 23824327 (35):
ADCYAP1 ARFGEF3 CAMK2N1 CAPRIN1 CDC14B CLDN16 EIF3E EPPIN EPPIN-WFDC6 ERVMER34-1 FAM181B GFPT1 HMGB1 HS3ST3B1 ICA1L KLRD1 LIMCH1 MRPL44 NAV1 NINJ1 NUP62 PCP4L1 PIWIL2 PRKG2 PRRG4
PTPRM RAB3B RRP1B RSPH4A SAR1A SGIP1 SLC22A3 SLC7A2 ZBTB16 ZDHHC20

Weak evidence from HITS-CLIP, PMID 27418678 (2):
- SH3TC2 (SH3 domain and tetratricopeptide repeats 2)
- PCDH17 (protocadherin 17)

Weak evidence from HITS-CLIP, PMID 28735896 (1):
- ZSWIM5 (zinc finger SWIM-type containing 5)

Weak evidence from PAR-CLIP, PMID 20371350 (3):
ZWINT, ITGA9, RCBTB1

Weak evidence from PAR-CLIP, PMID 21572407 (5):
- ARF6 (ARF GTPase 6)
- GDF11 (growth differentiation factor 11)
- RAB5IF (RAB5 interacting factor)
- MAML3 (mastermind like transcriptional coactivator 3)
- MIS18A (MIS18 kinetochore protein A)

Weak evidence from PAR-CLIP, PMID 22012620 (6):
- FBXO47 (F-box protein 47)
- DCP2 (decapping mRNA 2)
- ARHGEF17 (Rho guanine nucleotide exchange factor 17)
- TRIM71 (tripartite motif containing 71)
- NDNF (neuron derived neurotrophic factor)
- PDE4DIP (phosphodiesterase 4D interacting protein)

Weak evidence from PAR-CLIP, PMID 22100165 (1):
ATXN7

Weak evidence from PAR-CLIP, PMID 22291592 (1):
LRRC40

Weak evidence from PAR-CLIP, PMID 23446348 (6):
EIF4H, MAP3K2, MRPL17, NSFL1C, SUB1, TSPAN2

Weak evidence from PAR-CLIP, PMID 23592263 (7):
- AUTS8 (Autism, susceptibility to, 8)
- MIDN (midnolin)
- NCK2 (NCK adaptor protein 2)
- PANK1 (pantothenate kinase 1)
- SF3B3 (splicing factor 3b subunit 3)
- SH2B3 (SH2B adaptor protein 3)
- TAF1D (TATA-box binding protein associated factor, RNA polymerase I subunit D)

Weak evidence from PAR-CLIP, PMID 26701625 (2):
- ZNF251 (zinc finger protein 251)
- PTMA (prothymosin alpha)
